Compound: dTDP-D-mycaminose
KEGG compound C11933
Also called: dTDP-alpha-D-mycaminose

Properties:
  Formula: C18H31N3O14P2
  Exact mass: 575.1281
  Mol weight: 575.40

Reactions:
  dTDP-3-amino-3,6-dideoxy-D-glucose + 2 S-Adenosyl-L-methionine <=> dTDP-D-mycaminose + 2 S-Adenosyl-L-homocysteine + 2 H+ (R06439, EC 2.1.1.235)
  Tylactone + dTDP-D-mycaminose <=> 5-O-beta-D-Mycaminosyltylactone + dTDP (R06450, EC 2.4.1.316)

Pathways:
  Biosynthesis of 12-, 14- and 16-membered macrolides (map00522)
  Polyketide sugar unit biosynthesis (map00523)
  Metabolic pathways (map01100)
  Biosynthesis of secondary metabolites (map01110)
  Biosynthesis of nucleotide sugars (map01250)

Modules:
  dTDP-D-mycaminose biosynthesis (M00796)

Classification:
  Nucleotide sugars [br08020.html] > Monosaccharides vs nucleotides

Cross-references:
  PubChem: 14094
  ChEBI: 29728
  PDB-CCD: QDM[PDBj]
  J-GLOBAL: J2.648.613K
